D-erythrose 4-phosphate(2-) (Homo sapiens): relations recorded in Recon X
Pathway Commons derived these pairs by rule from the database's reactions. Any PMIDs belong to those reactions, and may not test the pair.

D-erythrose 4-phosphate(2-) is produced from D-fructose 6-phosphate(2-); glyceraldehyde 3-phosphate(2-); sedoheptulose 1,7-bisphosphate(4-) [PMID 2198022, 4052378, 4084320, 6952783, 10214945]; sedoheptulose 7-phosphate(2-).
D-erythrose 4-phosphate(2-) is used to produce D-fructose 6-phosphate(2-); glyceraldehyde 3-phosphate(2-); sedoheptulose 1,7-bisphosphate(4-) [PMID 2198022, 4052378, 4084320, 6952783, 10214945]; sedoheptulose 7-phosphate(2-).
D-erythrose 4-phosphate(2-) reacts with D-fructose 6-phosphate(2-); D-xylulose 5-phosphate(2-) [PMID 9357955]; glycerone phosphate(2-) [PMID 2198022, 4052378, 4084320, 6952783, 10214945].